A drug

[Properties]
Formula: C12H17NO3
Exact mass: 223.1208
Mol weight: 223.2683

[Efficacy]
Anti-inflammatory

Name of this drug: beta-Butoxyethyl nicotinate (JAN)
KEGG drug D01677
Also called: Nicoboxil (INN)

[Comment]
Nicotinic acid derivative
Same as: C13138

[Cross-references]
CAS: 13912-80-6
PubChem: 7848740
ChEBI: 32322
LigandBox: D01677
NIKKAJI: J8.458A
